MNXR204731: reaction in the MetaNetX namespace

Reaction: (3E)-decenoyl-CoA (MNXM1105996) + NADP(+) (MNXM5) = (2E,4Z)-decadienoyl-CoA (MNXM1601) + H(+) (MNXM1) + NADPH (MNXM738702)
Mass and charge balanced.
Compounds:
- (3E)-decenoyl-CoA (MNXM1105996; chebi:84793), C31H48N7O17P3S, charge -4, SMILES CCCCCC/C=C/CC(=O)SCCNC(=O)CCNC(=O)[C@H](O)C(C)(C)COP(=O)([O-])OP(=O)([O-])OC[C@H]1O[C@@H](N2C=NC3=C2N=CN=C3N)[C@H](O)[C@@H]1OP(=O)([O-])[O-]
- NADP(+) (MNXM5; chebi:58349), C21H25N7O17P3, charge -3, SMILES NC(=O)C1=CC=C[N+]([C@@H]2O[C@H](COP(=O)([O-])OP(=O)([O-])OC[C@H]3O[C@@H](N4C=NC5=C4N=CN=C5N)[C@H](OP(=O)([O-])[O-])[C@@H]3O)[C@@H](O)[C@H]2O)=C1
- (2E,4Z)-decadienoyl-CoA (MNXM1601; chebi:137593), C31H46N7O17P3S, charge -4, SMILES CCCCC/C=C\C=C\C(=O)SCCNC(=O)CCNC(=O)[C@H](O)C(C)(C)COP(=O)([O-])OP(=O)([O-])OC[C@H]1O[C@@H](N2C=NC3=C2N=CN=C3N)[C@H](O)[C@@H]1OP(=O)([O-])[O-]
- H(+) (MNXM1; mnx:PROTON), H, charge 1, SMILES [H+]
- NADPH (MNXM738702; chebi:57783), C21H26N7O17P3, charge -4, SMILES NC(=O)C1=CN([C@@H]2O[C@H](COP(=O)([O-])OP(=O)([O-])OC[C@H]3O[C@@H](N4C=NC5=C4N=CN=C5N)[C@H](OP(=O)([O-])[O-])[C@@H]3O)[C@@H](O)[C@H]2O)C=CC1

The same reaction in each source database:
- VMH FAOXC102C101m: h + Nicotinamide adenine dinucleotide phosphate - reduced + 2,4-decadienoylcoa => Nicotinamide adenine dinucleotide phosphate + 3-decenoylcoa
- VMH FAOXC102C101x: h + Nicotinamide adenine dinucleotide phosphate - reduced + 2,4-decadienoylcoa => Nicotinamide adenine dinucleotide phosphate + 3-decenoylcoa
- VMH RE3627C: h + Nicotinamide adenine dinucleotide phosphate - reduced + 2,4-decadienoylcoa => Nicotinamide adenine dinucleotide phosphate + 3-decenoylcoa
